Organism: Homo sapiens
Source: CORUM
Cell line: HEK 293T cells; SY-SH5Y cells
Purification: coimmunoprecipitation
Reference: PMID 24832605

Subunits (2):
- APP (amyloid beta precursor protein): Amyloid-beta precursor protein
- FOXO4 (forkhead box O4): Forkhead box protein O4

Complex: APP(AICD)-FOXO4 complex
In human cells, AICD physically interacts with FoxO1, FoxO3a, or FoxO4 in HEK 293T cells in the cytoplasm, translocates with Foxo3a into the nucleus upon oxidative stress, and promotes FoxO-induced transcription of pro-apoptotic gene Bim. Data demonstrate that APP modulates FoxO-mediated cell death through AICD, which acts as a transcriptional co-activator of FoxO. AICD is a small APP intracellular domain.
Functions: amyloid-beta binding; cytoplasm; cell death
Disease: APP is involved in Alzheimer's disease.
Drugs: Aducanumab reduced brain amyloid-beta plaques in a time- and dose-dependent manner and a slowed decline in cognition in the high-dose treated group. It has been the first drug targeting the AD pathologic hallmark and has effectively reduced the clinical progression of the disease, however, was only effective in the mild or early stages of AD (PMID: 36775284). Lecanemab (Leqembi) did not slow cognitive decline in APOE4 carriers; rather, it enhanced the decline in study participants with 2 APOE4 genes (PMID: 37676096).
